EC 1.10.3.6: rifamycin-B oxidase (BRENDA)
Reaction: Rifamycin B + O2 = Rifamycin O + H2O2
Class: Oxidoreductases > Acting on diphenols and related substances as donors > With oxygen as acceptor
Synonyms: rifamycin B oxidase, rifamycin oxidase

Protein in Curvularia lunata: var. aeri, isolated from soil [Vohra 1989]; MTCC 165 [Banerjee 1993a]; isolated from soil, hypomycetes [Patil 1997]; var. aeria [Banerjee 1993b]
Reaction and mechanism in Curvularia lunata: rifamycin B + O2 = rifamycin O + H2O2 (immobilized enzyme) [Banerjee 1993a]
Natural substrates and products in Curvularia lunata: rifamycin B + O2 -> rifamycin O + H2O2 [Vohra 1989, Banerjee 1993a, Banerjee 1993b]
Substrates and products in Curvularia lunata: rifamycin B + O2 -> rifamycin S + H2O2 [Banerjee 1993a, Patil 1997]
Metals and ions in Curvularia lunata: not affected by other metal ions than Fe2+, Hg2+, Ag+, Cu2+, Co2+ or EDTA [Banerjee 1993b]
Inhibitors (-) in Curvularia lunata: Ag+ (60% inhibition at 20 mM) [Banerjee 1993b]; Co2+ (slight inhibition) [Banerjee 1993b]; Cu2+ (slight inhibition) [Banerjee 1993b]; Fe2+ (90% inhibition at 20 mM) [Banerjee 1993b]; Hg2+ (complete inhibition at 20 mM) [Banerjee 1993b]
KM in Curvularia lunata: 0.67-0.81 mM for Rifamycin B [Banerjee 1993b]
Localisation in Curvularia lunata: extracellular [Vohra 1989, Banerjee 1993a, Banerjee 1993b]
pH optimum in Curvularia lunata: 6.5 [Vohra 1989, Banerjee 1993b]; 6.5 (immobilized cells and soluble enzyme) [Banerjee 1993a]; 6.5 (assay at) [Patil 1997]
pH range in Curvularia lunata: 6-7 (80% of maximum activity at pH 6.0, activity declines sharply at a pH above 7.0) [Vohra 1989]; 5-8 (activity is studied in this range, above pH 7.0 the activity is reduced dramatically) [Banerjee 1993a]
Temperature optimum in Curvularia lunata: 50 °C [Vohra 1989, Banerjee 1993b]; 50 °C (immobilized enzyme) [Banerjee 1993a]; 50 °C (assay at) [Patil 1997]
Temperature range in Curvularia lunata: 40-45 °C (75-85% of maximum activity) [Vohra 1989]; 30-60 °C (activity is studied in this range) [Banerjee 1993a]
Thermal stability in Curvularia lunata: immobilized enzyme has longer half life compared to free enzyme at 30°C and 40°C, the immobilized enzyme is more stable at higher temperatures [Banerjee 1993a]; 30 °C (immobilized enzyme has a half life time of 30 days) [Banerjee 1993a]; 50 °C (immobilized enzyme has a half life time of 11.5 days) [Banerjee 1993a]; 60 °C (soluble enzyme loses 80%, immobilized enzyme 50% of its maximum activity) [Banerjee 1993a]; 30 °C (half life of 9 days, after 7 days nearly 100% of activity is retained) [Banerjee 1993b]; 40 °C (half life of 100 min, activity directly declined) [Banerjee 1993b]
Stability in Curvularia lunata: increase by immobilization on polyacrylamide gel [Banerjee 1993a]
Organic solvents in Curvularia lunata: Acetone (helps improving activity) [Patil 1997]; Ethanol (helps improving activity) [Patil 1997]; Methanol (helps improving activity) [Patil 1997]
Purification in Curvularia lunata: partially, gel filtration [Banerjee 1993b]
Application in Curvularia lunata: medicine (rifamycin, an ansa-macrolide antibiotic, is used for production of antituberculosic agents) [Vohra 1989]; medicine (starting material for synthesis of many clinically important rifampicins) [Patil 1997]; medicine (rifamycin S is used for the production of the antibiotic rifampicin for treatment of leprosy and tuberculosis) [Banerjee 1993b]

Protein in Humicola spp.: ATCC 20620 [Seong 1985, Lee 1984]
Reaction and mechanism in Humicola spp.: rifamycin B + O2 = rifamycin O + H2O2 (acts on various kinds of diphenol compounds, converting them into quinonic forms and H2O2) [Seong 1985]; rifamycin B + O2 = rifamycin O + H2O2 (immobilized enzyme) [Lee 1984]
Natural substrates and products in Humicola spp.: rifamycin B + O2 -> rifamycin O + H2O2 [Seong 1985, Lee 1984]
Substrates and products in Humicola spp.: catechol + O2 -> ? [Seong 1985]; p-hydroquinone + O2 -> ? [Seong 1985]; p-hydroxyphenoxyacetic acid + O2 -> ? [Seong 1985]; rifamycin B + O2 -> rifamycin O + H2O2 (most specific, highest catalytic efficiency) [Seong 1985]; rifamycin SV + ? -> ? [Seong 1985]
Metals and ions in Humicola spp.: not affected by other metal ions than Fe2+, Hg2+ [Seong 1985]
Inhibitors (-) in Humicola spp.: Fe2+ [Seong 1985]; Hg2+ [Seong 1985]; Rifamycin B (concentration above 2 mM) [Seong 1985]; Rifamycin B [Lee 1984]
Ki in Humicola spp.: 19.6 mM for Rifamycin B (immobilized acetone-defatted cells) [Lee 1984]
KM in Humicola spp.: 0.05 mM for Rifamycin B [Seong 1985]; 0.3 mM for Rifamycin B (free acetone-defatted cells) [Lee 1984]; 0.6 mM for Rifamycin B (immobilized acetone-defatted cells) [Lee 1984]
Localisation in Humicola spp.: intracellular [Seong 1985]
pH optimum in Humicola spp.: 7.8-8 [Seong 1985]; 7.5 [Lee 1984]
pH range in Humicola spp.: 5-10 [Lee 1984]
Temperature optimum in Humicola spp.: 45 °C (above the catalytic activity is greatly reduced) [Seong 1985]; 40 °C (assay at) [Lee 1984]; 50 °C [Lee 1984]
Thermal stability in Humicola spp.: 40 °C (pH 8.0, half life time of 8 days) [Lee 1984]
Storage in Humicola spp.: 4°C, 100 mM phosphate buffer, pH 7.8, one month, no appreciable loss of activity [Seong 1985]
Purification in Humicola spp.: partially, ammonium sulfate precipitation [Seong 1985]
Application in Humicola spp.: medicine (rifamycin, an ansa-macrolide antibiotic, is used for production of antituberculosic agents) [Seong 1985]; medicine (rifamycin is used for the treatment of tuberculosis) [Lee 1984]

Protein in Monocillium spp.: ATCC 20621 [Han 1983]
Reaction and mechanism in Monocillium spp.: rifamycin B + O2 = rifamycin O + H2O2 (acting on diphenols and related substances as electron donors and on oxygen as an electron acceptor) [Han 1983]
Natural substrates and products in Monocillium spp.: rifamycin B + O2 -> rifamycin O + H2O2 (reverse reaction of rifamycin B biosynthesis) [Han 1983]
Substrates and products in Monocillium spp.: p-hydroquinone + O2 -> ? (rapid oxidation) [Han 1983]; pyrogallol + ? -> ? [Han 1983]; rifamycin B + O2 -> rifamycin O + H2O2 (rapid oxidation) [Han 1983]; rifamycin SV + ? -> ? [Han 1983]
Cofactors in Monocillium spp.: enzyme contains no flavins, heme, Cu2+ or other metal ions [Han 1983]
Activators (+) in Monocillium spp.: FAD (slight activation) [Han 1983]
Inhibitors (-) in Monocillium spp.: NADH (apparent inhibition) [Han 1983]; NADPH (apparent inhibition) [Han 1983]
Specific activity in Monocillium spp.: 3.19 µmol/min/mg [Han 1983]
pH optimum in Monocillium spp.: 7.8 (assay at) [Han 1983]
Temperature optimum in Monocillium spp.: 37-40 °C (assay at) [Han 1983]
Purification in Monocillium spp.: ammonium sulfate precipitation, ion-exchange, gel filtration [Han 1983]

Protein in Chryseobacterium sp.: studied in [Jobanputra 2007]
Source tissue in Chryseobacterium sp.: supplementation of malt extract shows pH close to neutral for 24 h followed by slight increase, whereas rifamycin oxidase productivity significantly enhanced (36 IU/ml) as compared to control (29 IU/ml) within 12 h. Rifamycin oxidase is considerably stimulated in presence of Ca2+, K+ and Na+. Chryseobacterium sp. shows increase in enzyme activity by 38.77% in presence of Ca2+ and K+ and 48.77% in presence of Na+ [Jobanputra 2007]
Names used in Chryseobacterium sp.: rifamycin oxidase [Jobanputra 2007]

References:
[Han 1983] Han, M.H.; Seong, B.L.; Son, H.J.; Mheen, T.I. Rifamycin B oxidase from Monocillium spp., a new type of diphenol oxidase (1983), FEBS Lett., 151, 36-40.
[Vohra 1989] Vohra, R.M.; Banerjee, U.C.; Das, S.; Dube, S. Microbial transformation of rifamycin B: a new extracellular oxidase from Curvularia lunata (1989), Biotechnol. Lett., 11, 851-854.
[Seong 1985] Seong, B.L.; Son, H.J.; Mheen, T.I.; Park, Y.H.; Han, M.H. Enzymatic oxidation of rifamycins by a microorganism of the genus Humicola (1985), J. Ferment. Technol., 63, 515-522.
[Lee 1984] Lee, G.M.; Choi, C.Y. The properties of immobilized whole cell of Humicola spp. with rifamycin oxydase activity (1984), Biotechnol. Lett., 6, 143-148.
[Banerjee 1993a] Banerjee, U.C. Transformation of rifamycin B with immobilized rifamycin oxidase of Curvularia lunata (1993), Biotechnol. Tech., 7, 339-344.
[Patil 1997] Patil, B.B.; Chincholkar, S.B. Influence of substrate preparation method on rifamycin oxidase activity of Curvularia lunata (1997), Indian J. Exp. Biol., 35, 917-919.
[Banerjee 1993b] Banerjee, U.C. Characterization of soluble rifamycin oxidase from Curvularia lunata var. aeria (1993), Lett. Appl. Microbiol., 17, 1-3.
[Jobanputra 2007] Jobanputra, A.H.; Chincholkar, S.B. Influence of nitrogen sources and heavy metal ions on the production of rifamycin oxidase by Chryseobacterium sp. (2007), J. Sci. Ind. Res., 66, 615-617.